Regulation of embryo development

Organism: Oryza sativa
Source: Plant Reactome R-OSA-9631623; GO: regulation of embryonic development (GO:0045995)

Part of: Seed development

In rice, early embryogenesis includes establishment of three axes, namely apical–basal, radial, and dorsal–ventral axes to further develelopment as a globular embryo. Radial symmetry disappears when organ differentiation begins at specific regions in the globular embryo. Rice embryos complete all morphogenetic events within nine days under normal conditions (Ito et al., 2002; 2004). Hundreds of genes specifically express during different stages of embryo development but regulatory events during embryogenesis are not well known in rice. It is assumed that molecular mechanisms controlling the embryo pathway are probably conserved between monocot and dicot species, at least to some extent (Guo et al., 2013).
References, PMID: 8755613, 19682283, 23775595, 17592727, 23621326, 25702710, 12091716, 28585692, 26912801, 11846882, 15094187, 23581288

Steps (the source gives no order; links and order are inferred where one step's product is used by another):

Step 1. Expression of MPK6
Reaction: MPK6 gene (LOC4340170) → MPK6 (MPK1)
Location: nucleoplasm
References, PMID: 28585692, 26912801
Leads to: step 2

Step 2. Expression of Roc1
Mutations in OsMPK6 gene cause down-regulation of the early-expressed ROC1 in globular stage of embryo and gradual disappearance in later stages (Yi et al., 2016).
Reaction: Roc1 gene (LOC4344832) → Roc1
Location: nucleoplasm
Activators (+): MPK6 (MPK1)
References, PMID: 26912801, 11846882

Step 3. Expression of LFL1
Reaction: LFL1 gene (LOC4325939) → LFL1
Location: nucleoplasm
Negative regulators: GD1 (Os07g0563300)
References, PMID: 17592727, 23581288
Leads to: step 4

Step 4. Expression of GA2OX3
Reaction: GA2OX3 gene [nucleoplasm] → GA2OX3 [cytosol]
Activators (+): LFL1 [nucleoplasm]

Step 5. Expression of GE
Enhanced expression levels of GE is observed in the Osgcd1/+ mutant embryos, which is consistent with the abnormal appearing and rapidly proliferating scutellum of the differentiated mutant embryos (Huang et al., 2017).
Reaction: GE gene (LOC4343840) [nucleoplasm] → GE (Os07g0603700) [endoplasmic reticulum membrane]
Negative regulators: GCD1 [mitochondrial matrix]
References, PMID: 28585692, 23775595, 23621326

Step 6. Expression of HAZ1
HAZ1 is considered as a molecular marker that visualizes the radial axis in early embryogenesis in rice. HAZ1 shows radially symmetric expression at globular embryo stage where stronger expression in the outer layers of the globular embryo and weaker expression in the inner part of the embryo is observed (Ito et al., 2004). Expression level of OsHAZ1 significantly decreases in Osgcd1/+ mutant embryos (Huang et al., 2017).
Reaction: HAZ1 gene (LOC4340565) → HAZ1
Location: nucleoplasm
References, PMID: 28585692, 15094187

Step 7. Expression of OSH1
In GCD1 mutant embryos, reduced level of OSH1 transcripts is observed and those mutants are incapable of forming typical normal plumules (Huang et al., 2017).
Reaction: OSH1 gene (LOC4333973) → OSH1
Location: nucleoplasm
Activators (+): GCD1 [mitochondrial matrix]
References, PMID: 8755613, 28585692

Step 8. Expression of ASB1
ASB1, a key enzyme in Trp-dependent IAA biosynthesis, catalyses the first step of the Trp biosynthesis pathway in rice. Tryptophan deficient dwarf1 (tdd1) mutant (mutation in ASB1 gene) is embryonic lethal because of failure to develop most organs during embryogenesis.
Reaction: ASB1 gene (LOC4336076) [nucleoplasm] → ASB1 [plastid stroma]
References, PMID: 19682283

Step 9. Expression of PT4
OsPT4 , a phosphate transporter play significant role during embryogenesis in rice . Gradual and significant increase in OsPT4 transcript level is observed in the embryo from 10 to 20 DAP and attenuation in expression at 26 DAP. By contrast, expression of OsPT4 remains low and unaffected in the endosperm during various stages of embryogenesis. Significant increases (16–28%) in total P concentrations is observed in both embryos and endosperms of overexpression lines whereas decrease in embryo sizes in RNAi lines (Zhang et al., 2015).
Reaction: PHT1;4 gene (PHT1-4) [nucleoplasm] → PHT1;4 (PHT1-4) [plasma membrane]
References, PMID: 25702710

Step 10. Expression of TF1
OSTF1, encodes a homeodomain protein, strongly and uniformly express in embryo at the globular stage and preferentially localize to the protoderm at 3–6 days after pollination (DAP) (Yang et al., 2002). At 3 DAP, OSTF1 switches from a ubiquitous pattern into a much more epidermis-specific expression in the early embryo. OSTF1 may function in a regulatory process involving organ or tissue determination during embryogenesis (Yang et al., 2002).
Reaction: TF1 gene (LOC4325864) → TF1
Location: nucleoplasm
References, PMID: 12091716

Participating genes (20): ASB1, GA2OX3, GCD1, HAZ1, LFL1, LOC4325864, LOC4325939, LOC4333973, LOC4336076, LOC4340170, LOC4340565, LOC4343840, LOC4344832, MPK1, OSH1, Os07g0563300, Os07g0603700, PHT1-4, ROC1, TF1